L-methionine biosynthesis via salvage pathway in Escherichia coli (strain 55989 / EAEC)

Class: Amino-acid biosynthesis

Sub-pathway: S-methyl-5-thio-alpha-D-ribose 1-phosphate from S-methyl-5'-thioadenosine (hydrolase route)
Step 1 of 2: 5'-methylthioadenosine/S-adenosylhomocysteine nucleosidase, gene mtnN (EC55989_0154), UniProt B7LGM1, EC 3.2.2.9
  S-adenosyl-L-homocysteine + H2O = S-(5-deoxy-D-ribos-5-yl)-L-homocysteine + adenine [RHEA:17805]
  S-methyl-5'-thioadenosine + H2O = 5-(methylsulfanyl)-D-ribose + adenine [RHEA:13617]
  5'-deoxyadenosine + H2O => 5-deoxy-D-ribose + adenine [RHEA:29859]
  Function: Catalyzes the irreversible cleavage of the glycosidic bond in both 5'-methylthioadenosine (MTA) and S-adenosylhomocysteine (SAH/AdoHcy) to adenine and the corresponding thioribose, 5'-methylthioribose and S-ribosylhomocysteine, respectively. Also cleaves 5'-deoxyadenosine, a toxic by-product of radical S-adenosylmethionine (SAM) enzymes, into 5-deoxyribose and adenine. Thus, is required for in vivo function of the radical SAM enzymes biotin synthase and lipoic acid synthase, that are inhibited by 5'-deoxyadenosine accumulation.
  Evidence for the pathway: by sequence model
